Reaction: NADH (MNXM10) + 15-dehydro-prostaglandin F3alpha (MNXM1559887) + 2 H(+) (MNXM1) = prostaglandin F3alpha (MNXM740260) + NAD(+) (MNXM8)
Mass and charge balanced.
Compounds:
- NADH (MNXM10; chebi:57945), C21H27N7O14P2, charge -2, SMILES NC(=O)C1=CN([C@@H]2O[C@H](COP(=O)([O-])OP(=O)([O-])OC[C@H]3O[C@@H](N4C=NC5=C4N=CN=C5N)[C@H](O)[C@@H]3O)[C@@H](O)[C@H]2O)C=CC1
- 15-dehydro-prostaglandin F3alpha (MNXM1559887; metacycM:CPD-26016), C20H29O5, charge -1, SMILES CC/C=C\CC(=O)/C=C/[C@@H]1[C@@H](C/C=C\CCCC(=O)[O-])[C@@H](O)C[C@H]1O
- H(+) (MNXM1; mnx:PROTON), H, charge 1, SMILES [H+]
- prostaglandin F3alpha (MNXM740260; chebi:36075), C20H32O5, charge 0, SMILES CC/C=C\C[C@H](O)/C=C/[C@@H]1[C@@H](C/C=C\CCCC(=O)O)[C@@H](O)C[C@H]1O
- NAD(+) (MNXM8; chebi:57540), C21H26N7O14P2, charge -1, SMILES NC(=O)C1=CC=C[N+]([C@@H]2O[C@H](COP(=O)([O-])OP(=O)([O-])OC[C@H]3O[C@@H](N4C=NC5=C4N=CN=C5N)[C@H](O)[C@@H]3O)[C@@H](O)[C@H]2O)=C1

The same reaction in each source database:
- MetaCyc: prostaglandin F3alpha + NAD+ => 15-dehydro-prostaglandin F3alpha + NADH + H+

Names: 15-hydroxyprostaglandin dehydrogenase (NAD(+))
EC numbers: 1.1.1.141 (15-hydroxyprostaglandin dehydrogenase (NAD(+)))
Source identifiers: MetaCyc RXN-23483
MetaNetX MNXR200072
